Endosome
Organism: Homo sapiens
Source: OPM, membrane

Members (4):
- NISCH, SH3GL2, SH3GL3, STARD3NL